N-acetylmuramate degradation in Clostridium acetobutylicum (strain ATCC 824 / DSM 792 / JCM 1419 / IAM 19013 / LMG 5710 / NBRC 13948 / NRRL B-527 / VKM B-1787 / 2291 / W)

Class: Amino-sugar metabolism

Member: N-acetylmuramic acid 6-phosphate etherase, gene murQ (CA_C0175), UniProt Q97MM1, EC 4.2.1.126
  N-acetyl-D-muramate 6-phosphate + H2O = N-acetyl-D-glucosamine 6-phosphate + (R)-lactate [RHEA:26410]
  Evidence for the pathway: by sequence model
